Ortholog: inactive phospholipase D5
KEGG ortholog K16861
Symbol: PLD5

[Functional classification]
  KEGG Orthology (KO) > Not Included in Pathway or Brite > Unclassified: metabolism > Lipid metabolism

[Genes in model organisms]
  Homo sapiens (human): PLD5
  Mus musculus (house mouse): Pld5
  Rattus norvegicus (rat): Pld5
  Danio rerio (zebrafish): pld5, 108192002

[References]
  McCauley JL et al. Follow-up examination of linkage and association to chromosome 1q43 in multiple sclerosis. Genes Immun 10:624-30 (2009) PMID:19626040
